An enzyme

Reaction
  NAD(H) + H2O = AMP + NMN(H)

Reactions in KEGG
  Deamino-NAD+ + H2O <=> AMP + Nicotinate D-ribonucleotide (R03004)
  NAD+ + H2O <=> AMP + Nicotinamide D-ribonucleotide (R00103)
  NADH + H2O <=> AMP + NMNH (R11104)

Substrates
  NAD+; NADH; H2O

Products
  AMP; NMN; NMNH

Pathways
  Nicotinate and nicotinamide metabolism (map00760)
  Metabolic pathways (map01100)

This enzyme is NAD+ diphosphatase.
EC 3.6.1.22
Class: Hydrolases > Acting on acid anhydrides > In phosphorus-containing anhydrides
Systematic name: NAD(H) phosphohydrolase
Also called: NPY1 (gene name); nudC (gene name); NUDT7 (gene name); nicotinamide adenine dinucleotide pyrophosphatase; NADP pyrophosphatase; NADH pyrophosphatase; NAD+ phosphohydrolase

Comment
  This enzyme, described from plants, animals, and bacteria, can act on both reduced and oxidized forms of its substrate, although enzymes from different organisms have different preferences. Also acts on other dinucleotides, including NADP(H), FAD(H2), and the thionicotinamide analogues of NAD+ and NADP+.

Orthologs
  NAD+ diphosphatase (NUDT12_13, nudC, K03426): human NUDT13, NUDT12; budding yeast NPY1; Arabidopsis NUDX19; E. coli nudC
  ADP-ribose/NAD+ diphosphatase (NUDT2_6_7_10, K26956): Arabidopsis NUDT6, NUDT7, NUDT10, NUDT2

History
  EC 3.6.1.22 created 1972

References
  Kornberg A and Pricer WE. Nucleotide pyrophosphatase. J Biol Chem 182:763-778 (1950)
  JACOBSON KB and KAPLAN NO. A reduced pyridine nucleotide pyrophosphatase. J Biol Chem 226:427-37 (1957) PMID:13428775
  SWARTZ MN et al. A heat-activated diphosphopyridine nucleotide pyrophosphatase from Proteus vulgaris. J Biol Chem 232:1051-63 (1958) PMID:13549486
  Kumar SA et al. Nucleotidases in plants. I. Partial purification and properties of the enzyme hydrolyzing flavine adenine dinucleotide from mung bean seedlings (Phaseolus radiatus). Arch Biochem Biophys 111:646-52 (1965) PMID:5862212
  Anderson BM and Lang CA. Nicotinamide-adenine dinucleotide pyrophosphatase in the growing and aging mosquito. Biochem J 101:392-6 (1966) PMID:4381708
  Nakajima Y et al. Purification and properties of NADP pyrophosphatase from Proteus vulgaris. Biochim Biophys Acta 293:242-55 (1973) PMID:4405504
  Frick DN and Bessman MJ. Cloning, purification, and properties of a novel NADH pyrophosphatase. Evidence for a nucleotide pyrophosphatase catalytic domain in MutT-like enzymes. J Biol Chem 270:1529-34 (1995) PMID:7829480
  Xu W et al. Cloning and characterization of the NADH pyrophosphatases from Caenorhabditis elegans and Saccharomyces cerevisiae, members of a Nudix hydrolase subfamily. Biochem Biophys Res Commun 273:753-8 (2000) PMID:10873676
  Jambunathan N and Mahalingam R. Analysis of Arabidopsis growth factor gene 1 (GFG1) encoding a nudix hydrolase during oxidative signaling. Planta 224:1-11 (2006) PMID:16328543
